MNXR174349: p-nitrophenyl-alpha-mannosidase

Reaction: alpha-D-mannopyranose + RH = alpha-D-mannose derivative + H2O
Not balanced or not checked.
Compounds:
- alpha-D-mannopyranose (MNXM1364106; chebi:28729), C6H12O6, charge 0, SMILES OC[C@H]1O[C@H](O)[C@@H](O)[C@@H](O)[C@@H]1O
- RH (MNXM681118; seedM:cpd28035), *, charge 0, SMILES [*]
- alpha-D-mannose derivative (MNXM3535; chebi:27535), C6H11O6*, charge 0, SMILES [*]O[C@H]1O[C@H](CO)[C@@H](O)[C@H](O)[C@@H]1O
- H2O (WATER; mnx:WATER), H2O, charge 0, SMILES [H]O[H]
EC numbers: 3.2.1.24 (alpha-mannosidase)

The same reaction in each source database:
- ModelSEED rxn17951 (p-nitrophenyl-alpha-mannosidase; 1,2-alpha-D-mannosidase; 1,2-alpha-mannosidase; 3.2.1.24-RXN.c; alpha-D-mannopyranosidase; alpha-D-mannosidase; alpha-D-mannoside mannohydrolase; alpha-mannosidase; exo-alpha-mannosidase): H2O + Alpha-D-Mannosides = alpha-D-Mannose + RH
- ModelSEED rxn27556 (3.2.1.24-RXN.g; 1,2-alpha-D-mannosidase; 1,2-alpha-mannosidase; alpha-D-mannopyranosidase; alpha-D-mannosidase; alpha-D-mannoside mannohydrolase; alpha-mannosidase; exo-alpha-mannosidase; p-nitrophenyl-alpha-mannosidase): H2O + Alpha-D-Mannosides = alpha-D-Mannose + RH
